# Mezerein
KEGG compound C09134

Properties
Formula: C38H38O10
Exact mass: 654.2465
Mol weight: 654.70

Classification
Phytochemical compounds > Terpenoids > Diterpenoids (C20) > Daphnanes

Cross-references
CAS: 34807-41-5
PubChem: 11326
ChEBI: 6918
KNApSAcK: C00003454
J-GLOBAL: J53.914G
